L-leucine biosynthesis in Salmonella heidelberg (strain SL476)

Class: Amino-acid biosynthesis

Sub-pathway: L-leucine from 3-methyl-2-oxobutanoate
Step 1 of 4: 2-isopropylmalate synthase, gene leuA (SeHA_C0124), UniProt B4TJ72, EC 2.3.3.13
  3-methyl-2-oxobutanoate + acetyl-CoA + H2O = (2S)-2-isopropylmalate + CoA + H(+) [RHEA:21524]
  Cofactors: Mn(2+)
  Location: Cytoplasm
  Evidence for the pathway: by sequence model
